yheCD
Bacillus subtilis 168, DBTBS 4.1

Genes
Genes Synonyms Direction Genome position Function COG ID
yheC
- 1052162..1053253 COG0189HJ
yheD
- 1050811..1052172

x0965-BAC  

Operon evidence: Genome analysis
Reference: Kuwana R, et al. (2002)

Promoters

Binding factor Regulation Location Absolute position Binding seq.(cis-element) Experimental evidence
SigE Promoter ND ND ND Kuwana R, et al. (2002): SDS-PAGE, RG

Terminator

Terminator sequence Absolute position Position from stop codon Free energy [kcal/mol] Downstream of
CCTTCGTAACCTGTCCGCTTTTTTAATAAAGCGGGCTTATCTTTATCCAAA
            >>>>>>>>>      <<<<<<<<<
1050784..1050807
4..27
-13.4
yheD
